mut-p53 alters the communication of tumor cells with their microenvironment
Amplifying Tumor–Stroma Communication: An Emerging Oncogenic Function of Mutant p53. Valeria Capaci, et al. Front Oncol. 2020;10:614230. PMC7831039, F1

mut-p53 alters the communication of tumor cells with their microenvironment. In tumor cells mut-p53 interacts with a plethora of transcription factors including NF‐κB, HIFs, and STATs, and regulates the expression of genes encoding secreted proteins. This activity alters the composition of the tumor secretome and hereby the communication of tumor cells among them and with non-transformed stromal cell populations. Mut-p53 driven secretion of soluble proteins, including cytokines/chemokines and growth factors, induces tumor cell invasion and migration, immune evasion, tumor-promoting inflammation and angiogenesis. In addition, mut-p53 interferes with the function of the cytoplasmic DNA sensing machinery, i.e. cGAS-STING-TBK1 complex, abrogating type I interferon response and disabling the innate immune response. Moreover, mut-p53 stimulates secretion of extracellular matrix (ECM) components and matrix remodeling enzymes, thereby altering the biochemical and biomechanical properties of the ECM and promoting activation of Cancer Associated Fibroblasts (CAFs). This also results in cancer cell mechanostimulation, sustaining the stabilization of mut-p53 protein. By inducing the expression of miR-30d (see text for details), mut-p53 fosters diacylglycerol (DAG) signaling in the Golgi Apparatus, causing morphological and functional alterations known as Golgi Tubulo-Vesiculation, thus enhancing total protein secretion. Persistent ER stress, consequent to enhanced secretion, evokes several mut-p53 activities that support cell survival, including modulation of the unfolded protein response (UPR). By sustaining EGFR and integrin signaling via the Rab-coupling protein (RCP) pathway and dynamin-1/APPL1 endosome feedback loop, mut-p53 facilitates cancer cell migration and invasion. Finally, mut-p53 modulates tumor cell messaging also through exosome secretion. The release of podocalyxin-rich (PODXL) exosomes contributes to activate CAFs and promotes ECM remodeling; mut-p53 dependent release of exosomes enriched for miR-1246 induces macrophage polarization towards pro-tumorigenic M2 phenotype, further stoking tumor promoting inflammation.

Possible Homo sapiens genes, matched automatically to the figure's text: CXCL10, MIR1246, DGKA, APPL1, TBK1
